Pathway figure: The revised GPI biosynthetic pathway, highlighting cooperation of three organelles
Paper: Peroxisome dependency of alkyl-containing GPI-anchor biosynthesis in the endoplasmic reticulum. Noriyuki Kanzawa, et al. Proc Natl Acad Sci U S A. 2009 Oct 20;106(42):17711-17716. PMC2764918, F6

Caption: The revised GPI biosynthetic pathway, highlighting cooperation of three organelles. The outlined lipid moieties represent the diacyl form and filled lipid moieties the alkyl-acyl or diacyl form. The GPI biosynthesis is initiated by transfer of N-acetylglucosamine to PI (step 1) followed by de-N-acetylation (step 2) and flipping into the ER lumen, which most likely occurs at this stage. PI and the first two GPI intermediates have an unsaturated acyl chain in the sn-2 position as represented by a kinked line. In step 3, the acyl (mainly palmitoyl or myristoyl) chain is transferred to the inositol ring to generate GlcN-acyl-PI. We propose a reaction step, an exchange of the lipid part (diacylglycerol or phosphatidic acid) (step 4). A major fraction of a putative lipid donor (lipid X) contains 1-alkyl-2-acyl glycerol generated in the peroxisome. GlcN-acyl-PI now bearing diradyl glycerol, entirely different from diacyl glycerol in cellular PI, is further processed to steps 5–10 to generate the complete GPI precursor ready for attachment to proteins by GPI transamidase (TA). The removals of inositol-linked acyl chain (step P1) and ethanolaminephosphate linked to the second mannose (step P2) occur before transportation to the Golgi. In the Golgi, fatty acid remodeling occurs in that an unsaturated sn-2 chain is removed (step P3) and stearic acid is transferred back to the sn-2 position (step P4).
